Organism: Homo sapiens
Location: Membrane; Single-pass type I membrane protein
General function: Involved in immune response
Specific function: Binds to transferrin receptor (TFR) and reduces its affinity for iron-loaded transferrin
Domains: C1-set (PF07654), MHC_I (PF00129)

Associated metabolites
Heme; Fe2+

Gene Ontology
Component: protein complex; macromolecular complex; mhc class i protein complex; cell part; mhc protein complex; membrane
Process: antigen processing and presentation; immune response; immune system process

References
PMID 15489334, PMID 11069625, PMID 14759258, PMID 8696333, PMID 9149941, PMID 9548560, PMID 10079302, PMID 11001625, PMID 9465039, PMID 9546397, PMID 11018711, PMID 10638746, PMID 9106528, PMID 9024376, PMID 9425935, PMID 9620340, PMID 10194428, PMID 10575540, PMID 10401000, PMID 10094552, PMID 10612845, PMID 11423500, PMID 11446670, PMID 12542741, PMID 12737937, PMID 14633868, PMID 12584229, PMID 15046077, PMID 15965644, PMID 18157833

Protein: Hereditary hemochromatosis protein (gene HFE, UniProt Q30201, HMDBP01659, locus 6p21.3); also called HLA-H